Possible Homo sapiens genes, matched automatically to the figure's text: CBL, GRB2, MTOR, BAD, MDM2, SRC

Caption: Overview of MET downstream signalling pathways. Binding of HGF to MET induces receptor dimerization and autophosphorylation at Tyr1234/1235 (kinase domain) and Tyr1349/1356 (C-terminal multifunctional docking site), recruiting key adaptors and effectors such as GRB2, GAB1, PI3K, SHP2, and STAT3. This activates multiple canonical pathways: (1) MAPK cascades (GRB2–SOS→Ras→Raf→MEK→ERK; Ras–PI3K→Rac→MEKK→JNK/p38), regulating proliferation, differentiation, and stress responses; (2) PI3K–Akt axis, promoting survival, inhibiting apoptosis, and activating mTOR; (3) STAT3 pathway, driving transcription of genes linked to cell cycle progression and invasion; (4) IκBα–NF-κB pathway, in which PI3K/Akt and Src activate IKK, relieve NF-κB inhibition, and induce pro-survival/pro-inflammatory gene expression. MET signalling is further amplified via co-receptors such as α6β4 integrin and CD44v6, linking to cytoskeletal rearrangement, and sustained in early endosomes to support migration. Collectively, this network coordinates proliferation, survival, migration, EMT, and brain metastasis formation in NSCLC
Paper: Targeting MET in non-small cell lung cancer brain metastases: from molecular mechanism to precision therapy. Xinyu Wang, et al. J Transl Med. 2026;24(NA). PMC13169542, F2
Pathway figure: MET downstream signalling pathways
